Enzyme: ATR
Species: Mus musculus
Database: iPTMnet
Note: the organism is that of the substrates

Substrates (phosphorylation sites) (4):
- Rad17 (RAD17 checkpoint clamp loader component): S647 (UniProt); S657 (UniProt); PMID 11687627
- Khdc3 (KH domain containing 3, subcortical maternal complex member): S151 (UniProt); PMID 29125140
- H2ax (H2A.X variant histone): S140 (UniProt); PMID 11242108
- Chek1 (checkpoint kinase 1): S317 (UniProt); S345 (UniProt); PMID 17376776, 15710331
